XMP biosynthesis via de novo pathway in Borreliella burgdorferi (strain ATCC 35210 / DSM 4680 / CIP 102532 / B31) (Borrelia burgdorferi)

Class: Purine metabolism

Sub-pathway: XMP from IMP
Step 1 of 1: Inosine-5'-monophosphate dehydrogenase, gene guaB (BB_B17), UniProt P49058, EC 1.1.1.205
  IMP + NAD(+) + H2O = XMP + NADH + H(+) [RHEA:11708] PMID:9268334
  Cofactors: K(+)
  Regulation: Mycophenolic acid (MPA) is a non-competitive inhibitor that prevents formation of the closed enzyme conformation by binding to the same site as the amobile flap. In contrast, mizoribine monophosphate (MZP) is a competitive inhibitor that induces the closed conformation. MPA is a potent inhibitor of mammalian IMPDHs but a poor inhibitor of the bacterial enzymes. MZP is a more potent inhibitor of bacterial IMPDH.
  Evidence for the pathway: curator inference (PMID:9268334)
